Organism: Homo sapiens

Complexes listed under this subunit:
- [this subunit] x2 [PDB; PDB:6wmi]

Subunit: ZNF410